EP300: pathway-derived functional interactions
Reactome functional interaction network. Organism: Homo sapiens.

- EP300 acts on [activation, catalysis, expression control] STAT3.
- EP300 acts on [activation, catalysis, same reaction] TP73.
- EP300 acts on [activation, expression control] FOXH1, H1-4.
- EP300 acts on [activation, inhibition] TGFB1.
- EP300 acts on [activation, same complex, same reaction, shared input] NCOA2, PML.
- EP300 acts on [activation, same complex, shared input] FOXO1, FOXO4, RELA, SKP2, YY1.
- EP300 acts on [activation, same complex] SNIP1.
- EP300 acts on [activation] AR, DCP1A, RB1, VDR, ZFHX3.
- EP300 acts on [catalysis, expression control, same complex, shared input] TCF7L1.
- EP300 acts on [catalysis, expression control, same reaction, shared input] CCND1.
- EP300 acts on [catalysis, expression control] HSPA1B.
- EP300 acts on [catalysis, inhibition, same complex, same reaction, shared input] CREBBP.
- EP300 acts on [catalysis, same reaction] MYCN, TBXT.
- EP300 acts on [catalysis] AXIN1, DNAJB1, EN1, EN2, HSF1, MMP7, MYCL, PPARD.
- EP300 acts on [expression control, same complex, same reaction, shared input] CEBPB, FOS, NCOA3, POLR2B, POLR2L, SMARCC1.
- EP300 acts on [expression control, same complex, shared input] ASCL1, GATA3, HDAC7, HIF3A, LYL1, MDM2, MED15, MED16, NFATC2, NFYB, PPARG, PRMT1, PRMT5, RARB, RARG, RORB, SPI1, SRCAP, STAT1, TAF1C, TCF12, TFAP2A, TFAP2C.
- EP300 acts on [expression control, same reaction, shared input] PKNOX1.
- EP300 acts on [expression control, same reaction] CNOT6, EBF1, EGR1, ELF3, FGFR1, HNF4A, NOTCH3, TAF12, TBL1XR1, TNFRSF1A.
- EP300 acts on [expression control, shared input] EED, EZH2.
- EP300 acts on [expression control] A1CF, ABL1, ABT1, ACSS2, ACTA1, ACTC1, ACTN2, ACVRL1, ADAM19, ADAMTS6, ADGRV1, ADIPOR1, ADORA1, ADRB2, ADTRP, AFAP1L2, AFP, AGER, AGT, AHR, AHRR, AICDA, AIFM3, AKIRIN1, ALDH1A2, ALDH1A3, ALOXE3, AMOTL2, ANG, ANGPT2, ANGPTL4, ANXA2, ANXA3, APC2, APOA1, APOA2, APOB, APOE, APP, ARHGEF7, ARID5B, ASAH2, ASPH, ASS1, ATAD2, ATCAY, ATXN1, AURKA, AURKB, AUTS2, AXIN2, BAG6, BAIAP2, BATF, BAX, BBC3, BCAS3, BCL2, BCL2A1, BCL2L1, BCL2L2, BCL6, BCL6B, BHLHE40, BIN1, BIRC6, BLNK, BMP5, BMP6, BMP7, BRCA1, BRINP3, BRIP1, BSCL2, BTRC, BUB1, CACNA1S, CALCR, CAMK2D, CAMLG, CARD6, CASP1, CAV1, CAV3, CAVIN4, CBFA2T2, CBX5, CBY1, CCL2, CCL3, CCN2, CD34, CD4, CD79A, CD79B, CD80, CD86, CDC42, CDCA7L, CDK6, CDKL1, CEACAM5, CHD1L, CHD6, CHERP, CHFR, CHI3L1, CIITA, CLDN5, CLIC4, CLU, CNN2, COL1A1, COL3A1, COMP, CPN2, CRABP2, CREM, CRIP1, CRKL, CRYAB, CSF1, CSF2, CTCFL, CTDSP1, CTNNA1, CTSH, CX3CL1, CXADR, CXCR3, CXCR4, CYP1B1, CYP27B1, DAB2, DAG1, DAPK1, DBP, DCAF11, DCLK1, DCN, DDIAS, DDIT4, DDR2, DEAF1, DEPP1, DLG4, DLL4, DMRT2, DNAAF3, DNAJB4.
- EP300 acts on [expression control] DNASE1L3, DNMT1, DRAM2, DSG1, DYRK1A, EAF2, EBF3, ECE1, ECT2, EDN1, EFEMP1, EFNA1, EFNA5, EGLN3, EHF, ELMO1, ELN, EMILIN1, EMSY, EOMES, EPHA3, ERBB3, EREG, ETS1, ETV4, EVI2B, EVL, EWSR1, EYA2, F2, F2RL1, F3, FAM162A, FAM3B, FANK1, FBXW7, FCER2, FERMT1, FES, FGFR2, FGFR3, FIG4, FLCN, FLI1, FLRT3, FN1, FOXA2, FOXF1, FOXL1, FST, FUS, FYN, FZD2, G0S2, G6PC1, GABRB3, GAPDH, GAS2, GAS7, GATM, GFI1, GFRA1, GIPC1, GPC3, GPCPD1, GPR155, GPR65, GREM1, GRHL2, GRHL3, GSC, GSN, GTF2H2, GTF2I, H1-3, HAMP, HAVCR2, HCAR2, HCFC1, HCLS1, HDAC9, HES6, HES7, HEXB, HEY1, HEYL, HIRA, HLA-DRB1, HLF, HMOX2, HNRNPR, HOXB9, HOXC10, HOXC5, HOXC6, HPN, HSP90AB1, HSPA5, HSPB1, HSPD1, HTR2B, ID1, ID2, IFI27, IGF2, IGF2BP1, IGSF1, IKZF2, IKZF3, IL12RB1, IL1A, IL1B, IL24, IL2RG, IL33, IL4I1, IL6, IL7, ILF2, ING3, IP6K2, IPO5, IRF2, IRF2BP2, IRF4, IRF6, IRF8, IRF9, ITGAX, ITGB1, ITGB1BP1, ITPR1, JPH2, JUP, KAT6A, KCNB1, KCNH2, KDM5B, KDM7A, KEAP1, KHSRP, KLF1, KLF5, KLF7, KRT19, LAMP1, LCN2, LEPR, LGALS14, LGALS7.
- EP300 acts on [expression control] LGR4, LHX6, LIME1, LIMK1, LITAF, LLGL2, LMCD1, LMO2, LMO7, LOXL3, LPIN1, LRG1, LRIF1, LRRC32, LRRK2, MAD2L2, MAGEA12, MAGEA2, MAGEA3, MAGEA6, MAGEA9, MAGEB1, MAGEB2, MAGEC1, MAGEC2, MAPK1, MAPK9, MAPT, MAT2A, MBNL1, MBTD1, MDFI, MDM4, MEF2C, MFSD10, MIDEAS, MLLT6, MME, MS4A1, MSC, MSH2, MSTN, MSX2, MTERF3, MTTP, MYH14, MYH3, MYL11, MYL2, MYNN, MYOCD, NACC1, NAV2, NCKAP1, NDRG2, NDUFV2, NEK6, NFAT5, NFE2, NFE2L2, NFIL3, NFKBIA, NGFR, NIBAN2, NLE1, NLRP2, NME1, NOCT, NOD2, NOG, NOP53, NR0B2, NR2F1, NR5A1, NR6A1, NSD2, NTF3, NUPR1, OCIAD2, ODAM, OLFM1, OPA1, P2RX5, PADI2, PAFAH1B3, PARK7, PARP15, PASD1, PCDHB5, PCDHGA11, PCDHGA12, PCK1, PDGFRA, PDLIM3, PDLIM7, PDPN, PERP, PFN2, PHIP, PICALM, PIK3R3, PIM1, PIP4K2B, PKD2, PKLR, PKP1, PLA2G10, PLCG2, PLOD2, PLPP3, PLXNB2, PMAIP1, PMF1, POLR2J3, POSTN, POU2AF1, POU2F2, PPP1R10, PPP1R13B, PPP1R13L, PPP2CA, PPP2R5C, PRAME, PRKCB, PRKCI, PRNP, PROKR1, PRRX1, PRUNE2, PSIP1, PTMA, PTOV1, PTP4A3, PTPN22, PTPN6, PTPRC, QKI, RALY, RAMP2, RAPGEF1, RAPGEF2, RASSF2, RBCK1, RBMS3, RBPMS, RCAN1, RDX, RECQL5, RFXANK, RHOH.
- EP300 acts on [expression control] RHOXF2, RHOXF2B, ROCK2, RPS6KB1, RRAGD, RTL10, RTN3, RYR1, S100A10, SALL4, SCARF1, SDC2, SDE2, SEC16A, SELENOW, SEMA3C, SEMA6C, SEMA7A, SERPINE2, SETBP1, SFRP1, SFRP4, SGK1, SHF, SHOX, SIM1, SIX1, SIX2, SKAP1, SKP1, SLC2A4RG, SLC40A1, SLC8A2, SLC9A1, SMYD3, SNAI3, SOCS1, SOD3, SOHLH2, SOX15, SOX17, SOX8, SP140, SP5, SPHK1, SPIB, SRC, SS18, SSBP2, ST8SIA2, STAP1, STAT5A, STAT5B, STK4, STRN3, SUB1, SULF1, SUPT20H, SYCP2, SYVN1, TACC1, TADA3, TAF15, TARDBP, TBX15, TBX2, TBX20, TBX21, TBX4, TBX5, TCEA2, TCIM, TEAD1, TEK, TESC, TGFBR2, THBS1, TIA1, TLE4, TLK2, TLR4, TLR6, TLR7, TMC8, TMEM119, TMEM214, TNFRSF19, TNFRSF9, TNFSF11, TNFSF13B, TNFSF4, TNNI3, TP53AIP1, TP53BP2, TRAF3, TRAF3IP2, TRAF4, TRAK1, TRAPPC6B, TRIB3, TRIM25, TRIM29, TRIM37, TRIM69, TSC2, TSPAN1, TTC8, TTI2, TUBB1, UBE2B, UBE2Z, UBR4, USP20, USP9X, VAMP5, VEGFA, VGLL1, VIM, VIT, VRTN, WASL, WDTC1, WNT7A, WWC2, XCL1, YARS1, YES1, ZBED2, ZBTB24, ZBTB32, ZBTB37, ZBTB38, ZBTB4, ZEB1, ZHX2, ZIM2, ZKSCAN2, ZMYND8, ZNF131, ZNF175, ZNF184, ZNF217, ZNF257, ZNF280A, ZNF280B, ZNF280D, ZNF300, ZNF341, ZNF365, ZNF460.
- EP300 acts on [expression control] ZNF483, ZNF521, ZNF587, ZNF595, ZNF608, ZNF710, ZNF718, ZNF74, ZNF750, ZNF793, ZNF805, ZNF827, ZSCAN10.
- EP300 acts on and is acted on by [activation, expression control, shared input] AJUBA.
- EP300 acts on and is acted on by [activation, same complex, same reaction, shared input] SP1.
- EP300 acts on and is acted on by [catalysis, expression control, same complex, shared input] ASH2L.
- EP300 acts on and is inhibited (-) by [activation, catalysis, inhibition] HSPA8.
- EP300 acts on and is inhibited (-) by [activation, expression control, inhibition, same complex, shared input] HDAC2, MYB.
- EP300 acts on and is inhibited (-) by [activation, expression control, inhibition, shared input] HDAC1, HES1.
- EP300 acts on and is inhibited (-) by [activation, expression control, inhibition] EGR2, NR1D1.
- EP300 acts on and is inhibited (-) by [activation, inhibition, same complex, same reaction, shared input] CDKN2A, SIRT1.
- EP300 acts on and is inhibited (-) by [activation, inhibition, same reaction] TNF.
- EP300 acts on and is inhibited (-) by [activation, inhibition, shared input] HDAC3, NCOR1, NCOR2, RBBP4, RBBP7, SPEN.
- EP300 acts on and is inhibited (-) by [activation, inhibition] CTBP1, HOXB3, JDP2, NFIA, NFIB, NFIC, NOC2L, PIAS4, POU4F1, PRMT6, REST, RPL11, SAP18, SAP30, SIN3A, SIN3B, SKI, TGIF1, TWIST1, WNT1, WNT10B, YBX1.
- EP300 acts on and is inhibited (-) by [catalysis, expression control, inhibition, same complex, shared input] TP63.
- EP300 acts on and is inhibited (-) by [catalysis, inhibition, same complex, same reaction, shared input] H3-3A, H3C1, H3C15, H4C1, MYC.
- EP300 acts on and is inhibited (-) by [catalysis, inhibition, same complex, shared input] TCF7L2.
- EP300 acts on and is inhibited (-) by [expression control, inhibition, same complex, same reaction, shared input] RBPJ.
- EP300 acts on and is inhibited (-) by [expression control, inhibition, same complex, shared input] CITED2, GATA1.
- EP300 acts on and is inhibited (-) by [expression control, inhibition] TXNIP.
- EP300 inhibits (-) [inhibition, same complex, shared input] FOXO3.
- EP300 inhibits (-) [inhibition] RPS27A, SMURF1, SMURF2, UBA52, UBB, UBC.
- EP300 inhibits (-) and is acted on by [activation, inhibition, same complex, same reaction, shared input] RXRA.
- EP300 inhibits (-) and is acted on by [activation, inhibition, same complex, same reaction] MYOD1.
- EP300 inhibits (-) and is acted on by [activation, inhibition, same reaction] CEBPA.
- EP300 is acted on by [activation, expression control, inhibition, same complex, same reaction, shared input] RARA.
- EP300 is acted on by [activation, expression control, inhibition] MYF5, MYF6, MYOG, TCF3.
- EP300 is acted on by [activation] AKT1, HOXA1, KRAS, MAPK14.
- EP300 is acted on by [catalysis, same complex, same reaction, shared input] NCOA6.
- EP300 is acted on by [catalysis, same complex, shared input] DPY30, KDM6A, KMT2C, KMT2D, PAGR1, PAXIP1, RBBP5, WDR5.
- EP300 is acted on by [catalysis, shared input] SUMO1, TXN, UBE2I.
- EP300 is acted on by [catalysis] HIPK2.
- EP300 is functionally linked, without direction, to [activation, catalysis, expression control, inhibition, same complex, same reaction, shared input] TP53.
- EP300 is functionally linked, without direction, to [activation, inhibition] SMAD2.
- EP300 is functionally linked, without direction, to [expression control, inhibition, same complex, shared input] RUNX3.
- EP300 is functionally linked, without direction, to [same complex, same reaction, shared input] ARNT, ATF2, CARM1, CREB1, ESR1, FOXA1, HELLS, HELZ2, HIF1A, JUN, JUND, KAT2A, KAT2B, MAFK, MAML1, MAML2, MAML3, MED1, NCOA1, POLR2A, POLR2C, POLR2D, POLR2E, POLR2F, POLR2G, POLR2H, POLR2I, POLR2J, POLR2K, POU2F1, SMARCA4, SMARCC2, SMARCD1, SMARCD3, TFDP1, TFDP2.
- EP300 is functionally linked, without direction, to [same complex, shared input] ARID1A, ATF1, ATF4, BAZ1B, BCL9, BRD2, BRD7, CCNC, CDK19, CDK8, CITED4, CTCF, DDX21, DDX5, DEK, DUX4, E2F5, EP400, EPAS1, ERCC6, FAM120B, FOSL1, FOXM1, GREB1, GTF2A1, GTF2A2, H2AC6, HLTF, HTT, ING2, IRF7, JMY, JUNB, KMT2A, KMT2B, LEF1, MAFG, MED10, MED11, MED12, MED13, MED13L, MED14, MED17, MED18, MED19, MED20, MED21, MED22, MED23, MED24, MED25, MED26, MED27, MED28, MED29, MED30, MED31, MED4, MED6, MED7, MED8, MED9, MEF2D, MITF, MYBBP1A, MYO1C, NCOA4, NFKB1, NFYA, NFYC, NOTCH1, NOTCH2, NR1H2, NR1H3, NRIP1, PAX6, POLR1A, POLR1B, POLR1C, POLR1D, POLR1E, POLR1F, POLR1G, POLR1H, PPARGC1A, PPARGC1B, PTGES2, PYGO1, PYGO2, RORA, RORC, RXRB, SETD1A, SF3B1, SMAD1, SMARCA1, SMARCA2, SMARCA5, SMARCAL1, SMARCB1, SMARCD2, SMARCE1, SNW1, TAF1A, TAF1B, TAF1D, TBP, TFAP2B, THRAP3, TPRX1, TPRX2, TPRXL, TTC5, UBE2D1, USF1, USF2, ZBTB17, ZFPM1.
- EP300 is functionally linked, without direction, to [same complex] MYSM1, PGR, PIAS3, TLE3.
- EP300 is functionally linked, without direction, to [same reaction, shared input] HOXB1, MEIS1, PBX1.
- EP300 is functionally linked, without direction, to [same reaction] ACTL6A, BMAL1, CCND3, CDK4, CHD9, CLOCK, CNOT9, DDIT3, E2F1, E2F3, FOSB, GATA2, KAT5, KLF16, MSGN1, NPAS2, PIAS2, PPARA, RAD21, RAI1, RUVBL1, RUVBL2, SMC1A, SMC3, STAG1, STAG2, SUPT3H, SUPT7L, TADA2B, TAF10, TAF9, TBL1X, TGS1, TRRAP, WNT3A, YAP1, ZNF335.
- EP300 is functionally linked, without direction, to [shared input] CABIN1, FABP4, MPG, PCGF2, SUZ12.
- EP300 is inhibited by (-) [activation, inhibition, same complex, shared input] SMAD3, SMAD4.
- EP300 is inhibited by (-) [expression control, inhibition, same complex, same reaction, shared input] CITED1.
- EP300 is inhibited by (-) [inhibition, same complex, same reaction, shared input] MAX, NR3C1.
- EP300 is inhibited by (-) [inhibition, same complex, shared input] CBFB, CTNNB1, IRF3, RUNX1.
- EP300 is inhibited by (-) [inhibition] CDK5, KLF4, MTA2.